Ortholog: MFS transporter, DHA1 family, high-affinity polyamine transporter
KEGG ortholog K28508
Symbol: HOL1

Functional classification:
* KEGG Orthology (KO) > Brite Hierarchies > Protein families: signaling and cellular processes > Transporters
* Transporters > Major facilitator superfamily (MFS) > Drug transporters > Drug:H+ antiporter-1 (12 spanner) (DHA1) family

Genes in model organisms:
* Saccharomyces cerevisiae (budding yeast): HOL1
* Schizosaccharomyces pombe (fission yeast): SPOM_SPBC1271.10C

Cross-references:
* COG: COG2814
* GO: 0015203 0015665
* TC: 2.A.1.2.33

References:
* Vindu A et al. Translational autoregulation of the S. cerevisiae high-affinity polyamine transporter Hol1. Mol Cell 81:3904-3918.e6 (2021) PMID:34375581
* Wright MB et al. Amino acid substitutions in membrane-spanning domains of Hol1, a member of the major facilitator superfamily of transporters, confer nonselective cation uptake  in Saccharomyces cerevisiae. J Bacteriol 178:7197-205 (1996) PMID:8955402
